Organism: Xylella fastidiosa (strain M12)

Sub-pathway: spermidine from putrescine
Step 1 of 1: Polyamine aminopropyltransferase, gene speE (Xfasm12_0120), UniProt B0U1H5, EC 2.5.1.16
  S-adenosyl 3-(methylsulfanyl)propylamine + putrescine = S-methyl-5'-thioadenosine + spermidine + H(+) [RHEA:12721]
  Location: Cytoplasm
  Function: Catalyzes the irreversible transfer of a propylamine group from the amino donor S-adenosylmethioninamine (decarboxy-AdoMet) to putrescine (1,4-diaminobutane) to yield spermidine.
  Evidence for the pathway: by sequence model

Pathway: spermidine biosynthesis (amine and polyamine biosynthesis) in Xylella fastidiosa (strain M12).
